Reaction: Maltononaose (MNXM1103698) [side 1] = Maltononaose (MNXM1103698) [side 2]
Mass and charge balanced. Transport between compartments.
Compounds:
- Maltononaose (MNXM1103698; biggM:CE2838), C54H92O46, charge 0, SMILES OC[C@@H]1O[C@@H](O[C@@H]2[C@@H](O)[C@H](O)[C@H](O[C@@H]3[C@@H](O)[C@H](O)[C@H](O[C@@H]4[C@@H](O)[C@H](O)[C@H](O[C@@H]5[C@@H](O)[C@H](O)[C@H](O[C@H]6[C@H](O)[C@@H](O)[C@@H](O[C@H]7[C@H](O)[C@@H](O)[C@@H](O[C@H]8[C@H](O)[C@@H](O)[C@@H](O[C@H]9[C@H](O)[C@@H](O)C(O)O[C@@H]9CO)O[C@@H]8CO)O[C@@H]7CO)O[C@@H]6CO)O[C@H]5CO)O[C@H]4CO)O[C@H]3CO)O[C@H]2CO)[C@@H](O)[C@H](O)[C@H]1O

The same reaction in each source database:
- BiGG: Maltononaose [model boundary] = Maltononaose [extracellular]

Names: Maltononaose exchange

Source identifiers: BiGG EX_CE2838_e
MetaNetX MNXR142863
